Sptan1 (MGI:MGI:98386)
GO-CAM causal activity model. Organism: Mus musculus.

Annotated activities:
- Sptan1 has protein binding; input Dnm1; occurs in retina [physical interaction: PMID 23746204]
- Sptan1 has protein binding; input Trpc4 [physical interaction: PMID 18796539]
- Sptan1 has spectrin binding; input Sptbn5 [direct assay, physical interaction: PMID 18796539]
- Sptan1 has spectrin binding [sequence orthology: PMID 23704327]
Other statements:
- Sptan1 (located in Z disc (part of cardiac muscle cell)) [direct assay: PMID 15247274]
- Sptan1 (located in cortical cytoskeleton (part of erythrocyte)) [direct assay: PMID 18723693]
- Sptan1 (located in cuticular plate (part of cochlear outer hair cell)) [direct assay: PMID 18796539]
- Sptan1 (located in fascia adherens (part of cardiac muscle cell; part of left ventricle cardiac muscle)) [direct assay: PMID 16481394]
- Sptan1 (located in lateral plasma membrane (part of cochlear outer hair cell)) [direct assay: PMID 18796539]
- Sptan1 (located in lateral plasma membrane) [direct assay: PMID 18796539]
- Sptan1 (located in membrane (part of erythrocyte)) [direct assay: PMID 18723693]